KSHV vBCL2 to autophagy-vesicle nucleation
KEGG network element N00177, Homo sapiens
Type: Pathogen

## Definition
vBCL2 -| (BECN1+PIK3C3+ATG14)

## Steps
1. vBCL2 inhibits (BECN1+PIK3C3+ATG14).

## Perturbants
  K21660 (vBCL2)  vBCL2; KSHV apoptosis regulator BCL2 homolog

## Genes
  BECN1; beclin 1 (GeneID 8678)
  PIK3C3; phosphatidylinositol 3-kinase catalytic subunit type 3 (GeneID 5289)
  ATG14; autophagy related 14 (GeneID 22863)

## Network maps
  Autophagy (nt06532)
  Kaposi sarcoma-associated herpesvirus (KSHV) (nt06164)

## Pathways
  Kaposi sarcoma-associated herpesvirus infection (hsa05167)

## Diseases
  Kaposi sarcoma (H00041)

## References
  Lee HR et al. Modulation of Immune System by Kaposi's Sarcoma-Associated Herpesvirus: Lessons from Viral Evasion Strategies. Front Microbiol 3:44 (2012) doi:10.3389/fmicb.2012.00044
  Liang C et al. Immune evasion in Kaposi's sarcoma-associated herpes virus associated oncogenesis. Semin Cancer Biol 18:423-36 (2008) doi:10.1016/j.semcancer.2008.09.003
  Gao H et al. KSHV strategies for host dsDNA sensing machinery. Virol Sin 31:466-471 (2016) doi:10.1007/s12250-016-3877-3
